Target: KCNQ1
Organism: Homo sapiens
Identifier: P51787
Protein name: Potassium voltage-gated channel subfamily KQT member 1

Regulation collected from pathway and interaction resources:
CALM1 (Calmodulin-1) acts on KCNQ1 [CellTalkDB, DIP, Fantom5, HINT, IntAct, iTALK; PMID 28575668, 25441029, 31883792, 37192161]
CALM3 (Calmodulin-3) acts on KCNQ1 [CellTalkDB, DIP, Fantom5, HINT, IntAct, iTALK; PMID 28575668, 25441029, 19521339, 36763058]
PRKACA (cAMP-dependent protein kinase catalytic subunit alpha) acts on KCNQ1 [PhosphoSite, iPTMnet; PMID 12835205, 22095730, 24184248, 25037568]
CALM2 (Calmodulin-2) acts on KCNQ1 [CellTalkDB, DIP, Fantom5, IntAct, iTALK; PMID 28575668, 25441029]
KCNE2 (Potassium voltage-gated channel subfamily E member 2) acts on KCNQ1 [HPRD, REACH; PMID 11101505, 19077539]
KCNE3 (Potassium voltage-gated channel subfamily E member 3) activates KCNQ1 [HINT, SIGNOR; PMID 31883792, 21911611]
CALML3 (Calmodulin-like protein 3) acts on KCNQ1 [CellTalkDB; PMID 26184980]
CAMK2D (Calcium/calmodulin-dependent protein kinase type II subunit delta) inhibits KCNQ1 [PhosphoSite, SIGNOR; PMID 29410121]
KCNE4 (Potassium voltage-gated channel subfamily E member 4) inhibits KCNQ1 [HPRD, Wang; PMID 12670483]
hsa-miR-133a-3p targets the mRNA of KCNQ1 [miRTarBase; PMID 17443681]
Small molecules without a cited paper, each acts on KCNQ1: 3385, 41867 [CancerDrugsDB]
Phosphorylation at Ser27 by PRKACA [PhosphoSite]
Phosphorylation at Thr482 by CAMK2D [PhosphoSite]
Phosphorylation at Ser484 by CAMK2D [PhosphoSite, SIGNOR; PMID 29410121]
Binding partners, no direction known: AKAP9 [BioGRID, HINT, HPRD; PMID 18093912, 11799244]; KCNE1 [BioGRID, HINT, HPRD, Lit-BM-17, SPIKE; PMID 11101505, 19114714, 19521339, 11104781, 16914890]; KCNQ1 [DIP, HINT; PMID 20962273, 18165683, 19693805, 25441029, 31883792, 36763058, 37192161]; TRAF6 [CancerCellMap, HPRD, InnateDB, NetPath, SPIKE, Wang; PMID 14743216, 17145710]

Intercellular roles and location: intracellular, ion channel, peripheral, plasma membrane, transmembrane, transporter
NetPath pathways: Tumor necrosis factor (TNF) alpha